Pathway figure: Poria cocos extract on metabolic dysfunction-associated fatty liver disease via the FXR/PPARAlpha-SREBPs pathway
Paper: Effects of Poria cocos extract on metabolic dysfunction-associated fatty liver disease via the FXR/PPARα-SREBPs pathway. Jinbiao He, et al. Front Pharmacol. 2022;13:1007274. PMC9581278, F9
Candidate Homo sapiens genes, from OCR of the figure and alias matching: PPARA, CYP27A1, CYP7A1, CYP7B1, CYP8B1, BAS, FGFR4, TG, FGF19

Caption: Proposed mechanism for P. cocos on MAFLD. Poria cocos activation of hepatic FXR, which can activate PPARα, inhibit SREBP-1c, reduces lipid deposits. Activation of hepatic FXR, which can activate SHP, inhibit SREBP-1c, reduce TC, TG, NEFA levels and inhibit lipid synthesis. Activation of hepatic FXR, which can activate SHP, reduce CYP7A1 expression and inhibit BA synthesis and lipid absorption; In addition, decreased free bile acids and increased bound bile acids in the intestine can inhibit FXR expression, promote FGF15/19 expression, and reduced bile acid absorption by binding to FGFR4 and inhibiting CYP7A1 expression. FGF15/19, fibroblast growth factor FGF15/19. FGFR4, fibroblast growth factor receptor 4.
